Caption: The oxidative pentose phosphate pathway. NADPH, nicotinamide adenine dinucleotide phosphate (reduced); R-5-p I, ribose-5-phosphate isomerase; R-5-p Epimerase, ribulose-5-phosphate epimerase. O1-O10 represent each metabolite of the OPP pathway and the number before the red arrows indicate the number of papers that report an increase in abundance, the number before the green arrows indicates the number of papers that report a decrease in abundance and the number before the black dashes indicates the number of papers that report no change in abundance.
Paper: Can Alternative Metabolic Pathways and Shunts Overcome Salinity Induced Inhibition of Central Carbon Metabolism in Crops?. Ali Bandehagh, et al. Front Plant Sci. 2020;11:1072. PMC7417600, F2
Pathway figure: Oxidative pentose phosphate pathway
